# MXRA8
Organism: Homo sapiens
Protein name: Matrix remodeling-associated protein 8

Receptors in cell-cell communication lists:
JAM3 (Junctional adhesion molecule C): listed by Cellinker (via LIANA), NicheNet v2